Possible Homo sapiens genes, matched automatically to the figure's text: BAX, BID, DIABLO, HTRA2, ENDOG, TRAF2, ATF6, MDM2, EIF2A, ATF4, SPHK2

Caption: The intrinsic apoptotic pathway. The intrinsic cell death pathway is activated by an intracellular death signal. (A) This signal results in the oligomerization and translocation of Bak and Bax into the outer membrane of the mitochondria. This triggers mitochondrial outer membrane permeabilization (MOMP) and the release of Cyt-c and IAP binding proteins. Cyt-c forms a complex with pro-caspase-9 and Apaf-1, leading to activation of caspase-9, then caspase-9 activates the executioner caspases (caspase-3, -6, and -7) and induces cell death. The IAP binding proteins, such as Diablo and HtrA2, enhance caspase activation through the neutralization of IAPs. (B) Under ER stress, three upstream signaling proteins, IRE1, PERK, and ATF6, are activated, thus leading to a cascade of activity that induces apoptosis. (b1) The prolonged activation of IRE1 can promote apoptosis. Phosphorylated IRE1 recruits TRAF2 and triggers a cascade of phosphorylation events, such as the activation of ASK1, which ultimately phosphorylates and activates JNK. Then, JNK phosphorylation activates pro-apoptotic genes and induces apoptosis through the mitochondrial pathway. (b2) The homomultimerization and autophosphorylation of PERK leads to eIF-2α phosphorylation, which increases the translation of ATF4. Then, ATF4 upregulates the expression of CHOP, which promotes apoptosis. (b3) ATF6 migrates to the Golgi apparatus to undergo cleavage, first by S1P and then by S2P, cleaved ATF6 can also promote apoptosis via upregulation of CHOP.
Paper: The Dual Regulation of Apoptosis by Flavivirus. Yuhong Pan, et al. Front Microbiol. 2021;12:654494. PMC8024479, F3
Pathway figure: Intrinsic apoptotic pathway
